Pectin degradation in Oceanobacillus iheyensis (strain DSM 14371 / CIP 107618 / JCM 11309 / KCTC 3954 / HTE831)

Class: Glycan metabolism

Sub-pathway: 2-dehydro-3-deoxy-D-gluconate from pectin
Step 4 of 5: 4-deoxy-L-threo-5-hexosulose-uronate ketol-isomerase, gene kduI (OB2813), UniProt Q8EMM9, EC 5.3.1.17
  5-dehydro-4-deoxy-D-glucuronate = 3-deoxy-D-glycero-2,5-hexodiulosonate [RHEA:23896]
  Cofactors: Zn(2+)
  Evidence for the pathway: by sequence model
